chondroitin sulfate glycosaminoglycan
Homo sapiens, Comparative Toxicogenomics Database, MeSH C038142

Interactions in context:
- [N6L peptide binds to chondroitin sulfate glycosaminoglycan] which results in increased secretion of TIMP3 protein (PMID 23109338)
